(18S)-hydroxy-(5Z,8Z,11Z,14Z,16E)-eicosapentaenoate + O2 = (5S)-hydroperoxy-(18S)-hydroxy-(6E,8Z,11Z,14Z,16E)-eicosapentaenoate
Rhea reaction RHEA:50204

Left side:
- (18S)-hydroxy-(5Z,8Z,11Z,14Z,16E)-eicosapentaenoate [18(S)-HEPE(1−)]: CHEBI:132083; formula C20H29O3, charge -1; SMILES CC[C@H](O)/C=C/C=C\C/C=C\C/C=C\C/C=C\CCCC(=O)[O-]
- O2 [dioxygen]: CHEBI:15379; formula O2, charge 0; SMILES O=O
Right side:
- (5S)-hydroperoxy-(18S)-hydroxy-(6E,8Z,11Z,14Z,16E)-eicosapentaenoate [(5S)-hydroperoxy-(18S)-hydroxy-(6E,8Z,11Z,14Z,16E)-icosapentaenoate]: CHEBI:132091; formula C20H29O5, charge -1; SMILES CC[C@H](O)/C=C/C=C\C/C=C\C/C=C\C=C\[C@H](CCCC(=O)[O-])OO
Reaction SMILES (left to right): CC[C@H](O)/C=C/C=C\C/C=C\C/C=C\C/C=C\CCCC(=O)[O-].O=O>>CC[C@H](O)/C=C/C=C\C/C=C\C/C=C\C=C\[C@H](CCCC(=O)[O-])OO
Status: approved, chemically balanced.
Cross-references: Reactome R-HSA-9018858.3

Enzymes curated in Swiss-Prot (4 proteins, 4 organisms):
- Homo sapiens (Human): ALOX5, Polyunsaturated fatty acid 5-lipoxygenase (P09917; physiological direction left-to-right; experimental; PMID:21206090)
- Mesocricetus auratus (Golden hamster): ALOX5, Polyunsaturated fatty acid 5-lipoxygenase (P51399; physiological direction left-to-right; by similarity)
- Mus musculus (Mouse): Alox5, Polyunsaturated fatty acid 5-lipoxygenase (P48999; physiological direction left-to-right; by similarity)
- Rattus norvegicus (Rat): Alox5, Polyunsaturated fatty acid 5-lipoxygenase (P12527; physiological direction left-to-right; by similarity)

Literature: PMID:21206090
